ptaquiloside
Mus musculus, Comparative Toxicogenomics Database, MeSH C043680

Ptaquiloside results in decreased expression of mRNA:
- Ablim3, Adam2, Adora3, Aebp1, Agtr1a, Amigo1, Apoa1, Asic2, Atp8b3, Cacnb4, Ccr4, Cd4, Cdh4, Cdh8, Cidec, Cntnap2, Col11a1, Col1a1, Col2a1, Col6a2, Col9a1, Dst, Ebf1, Egfr, Faf1, Fat1, Fat3, Fermt1, Fgf9, Foxa2, Gbx2, Ggt5, Gli3, Grem1, Grid2, Hnf1a, Hoxb1, Igf1, Ihh, Il20rb, Ins2, Itgav, Klf5, Lama2, Lama4, Lep, Lhx5, Lin7a, Lpp, Meis2, Mmp9, Myf5, Myod1, Myog, Ncam1, Neo1, Nfib, Nlrp12, Nrcam, Nrxn1, Ntrk2, Onecut2, Pax3, Pcdh10, Pcdh15, Pcdhb7, Ppara, Rag1, Ret, Sema3c, Slc38a11, Slc6a18, Slc7a9, Sox11, Sv2a, Syn2, Syt1, Syt7, Tbx20, Tbx3, Thrb, Tie1, Tnc, Tnxb, Trpc4, Unc13a, Vsx2 (PMID 23274088)

Ptaquiloside results in increased expression of mRNA:
- Ahrr, Egr4, Hic1, Mt1, Mt2, Olig2, Sycp3, Tsc22d3, Xrcc2 (PMID 23274088)
- Mki67 (PMID 22143989)

Ptaquiloside results in increased expression of protein:
- Mt1, Mt2 (PMID 23274088)

Interactions in context:
- [ptaquiloside co-treated with Sodium Selenite] results in decreased expression of ADGRV1 mRNA (PMID 23274088)
- [ptaquiloside co-treated with Sodium Selenite] results in decreased expression of AEBP1 mRNA (PMID 23274088)
- [ptaquiloside co-treated with Sodium Selenite] results in increased expression of AHRR mRNA (PMID 23274088)
- [ptaquiloside co-treated with Sodium Selenite] results in decreased expression of BMP4 mRNA (PMID 23274088)
- [ptaquiloside co-treated with Sodium Selenite] results in decreased expression of CACNA1C mRNA (PMID 23274088)
- [ptaquiloside co-treated with Sodium Selenite] results in decreased expression of CCL24 mRNA (PMID 23274088)
- [ptaquiloside co-treated with Sodium Selenite] results in decreased expression of CD226 mRNA (PMID 23274088)
- [ptaquiloside co-treated with Sodium Selenite] results in decreased expression of COL1A1 mRNA (PMID 23274088)
- [ptaquiloside co-treated with Sodium Selenite] results in decreased expression of COL2A1 mRNA (PMID 23274088)
- [ptaquiloside co-treated with Sodium Selenite] results in decreased expression of COL6A2 mRNA (PMID 23274088)
- [ptaquiloside co-treated with Sodium Selenite] results in decreased expression of CPLX3 mRNA (PMID 23274088)
- [ptaquiloside co-treated with Sodium Selenite] results in decreased expression of CREB3L4 mRNA (PMID 23274088)
- [ptaquiloside co-treated with Sodium Selenite] results in decreased expression of EDNRA mRNA (PMID 23274088)
- [ptaquiloside co-treated with Sodium Selenite] results in decreased expression of FZD1 mRNA (PMID 23274088)
- [ptaquiloside co-treated with Sodium Selenite] results in decreased expression of GBX2 mRNA (PMID 23274088)
- [ptaquiloside co-treated with Sodium Selenite] results in decreased expression of HGF mRNA (PMID 23274088)
- [ptaquiloside co-treated with Sodium Selenite] results in increased expression of HIC1 mRNA (PMID 23274088)
- [ptaquiloside co-treated with Sodium Selenite] results in decreased expression of HOXB1 mRNA (PMID 23274088)
- [ptaquiloside co-treated with Sodium Selenite] results in decreased expression of IGF1 mRNA (PMID 23274088)
- [ptaquiloside co-treated with Sodium Selenite] results in decreased expression of INHA mRNA (PMID 23274088)
- [ptaquiloside co-treated with Sodium Selenite] results in decreased expression of LAMA2 mRNA (PMID 23274088)
- [ptaquiloside co-treated with Sodium Selenite] results in decreased expression of LHX5 mRNA (PMID 23274088)
- [ptaquiloside co-treated with Sodium Selenite] results in decreased expression of MEIS1 mRNA (PMID 23274088)
- [ptaquiloside co-treated with Sodium Selenite] results in decreased expression of MITF mRNA (PMID 23274088)
- [ptaquiloside co-treated with Sodium Selenite] results in decreased expression of MMP9 mRNA (PMID 23274088)
- [ptaquiloside co-treated with Sodium Selenite] results in decreased expression of NGF mRNA (PMID 23274088)
- [ptaquiloside co-treated with Sodium Selenite] results in increased expression of NRG1 mRNA (PMID 23274088)
- [ptaquiloside co-treated with Sodium Selenite] results in decreased expression of NRP1 mRNA (PMID 23274088)
- [ptaquiloside co-treated with Sodium Selenite] results in decreased expression of NTRK2 mRNA (PMID 23274088)
- [ptaquiloside co-treated with Sodium Selenite] results in decreased expression of P2RX1 mRNA (PMID 23274088)
- [ptaquiloside co-treated with Sodium Selenite] results in decreased expression of PGM5 mRNA (PMID 23274088)
- [ptaquiloside co-treated with Sodium Selenite] results in decreased expression of PPARA mRNA (PMID 23274088)
- [ptaquiloside co-treated with Sodium Selenite] results in decreased expression of PROX1 mRNA (PMID 23274088)
- [ptaquiloside co-treated with Sodium Selenite] results in decreased expression of RAG1 mRNA (PMID 23274088)
- [ptaquiloside co-treated with Sodium Selenite] results in decreased expression of SERPING1 mRNA (PMID 23274088)
- [ptaquiloside co-treated with Sodium Selenite] results in decreased expression of SOX8 mRNA (PMID 23274088)
- [ptaquiloside co-treated with Sodium Selenite] results in decreased expression of SPON2 mRNA (PMID 23274088)
- [ptaquiloside co-treated with Sodium Selenite] results in decreased expression of SPP1 mRNA (PMID 23274088)
- [ptaquiloside co-treated with Sodium Selenite] results in decreased expression of SYT1 mRNA (PMID 23274088)
- [ptaquiloside co-treated with Sodium Selenite] results in decreased expression of TFAP2E mRNA (PMID 23274088)
- [ptaquiloside co-treated with Sodium Selenite] results in increased expression of TFB1M mRNA (PMID 23274088)
- [ptaquiloside co-treated with Sodium Selenite] results in decreased expression of TNF mRNA (PMID 23274088)
- [ptaquiloside co-treated with Sodium Selenite] results in decreased expression of WNT3 mRNA (PMID 23274088)
